Organism: Pseudomonas aeruginosa PAO1
Location: Cytoplasmic Membrane

Protein: probable major facilitator superfamily (MFS) transporter probable MFS transporter (PA4622)